# PEL

Organism: Homo sapiens
Source: PhosphoSitePlus disease-associated sites

Proteins with increased modification (1):
- PTEN (phosphatase and tensin homolog): S380-p increased; PMID 21819957
